MNXR167313: reaction in the MetaNetX namespace

Reaction: 1-(5Z,8Z,11Z,14Z-eicosatetraenoyl)-sn-glycero-3-phosphate + (9Z)-octadecenoyl-CoA = 1-(5Z,8Z,11Z,14Z)-eicosatetraenoyl-2-(9Z)-octadecenoyl-sn-glycero-3-phosphate + CoA
Mass and charge balanced.
Compounds:
- 1-(5Z,8Z,11Z,14Z-eicosatetraenoyl)-sn-glycero-3-phosphate (MNXM1103760; chebi:74938), C23H37O7P, charge -2, SMILES CCCCC/C=C\C/C=C\C/C=C\C/C=C\CCCC(=O)OC[C@@H](O)COP(=O)([O-])[O-]
- (9Z)-octadecenoyl-CoA (MNXM1364155; chebi:57387), C39H64N7O17P3S, charge -4, SMILES CCCCCCCC/C=C\CCCCCCCC(=O)SCCNC(=O)CCNC(=O)[C@H](O)C(C)(C)COP(=O)([O-])OP(=O)([O-])OC[C@H]1O[C@@H](N2C=NC3=C2N=CN=C3N)[C@H](O)[C@@H]1OP(=O)([O-])[O-]
- 1-(5Z,8Z,11Z,14Z)-eicosatetraenoyl-2-(9Z)-octadecenoyl-sn-glycero-3-phosphate (MNXM67021; chebi:74941), C41H69O8P, charge -2, SMILES CCCCC/C=C\C/C=C\C/C=C\C/C=C\CCCC(=O)OC[C@H](COP(=O)([O-])[O-])OC(=O)CCCCCCC/C=C\CCCCCCCC
- CoA (MNXM727276; chebi:57287), C21H32N7O16P3S, charge -4, SMILES CC(C)(COP(=O)([O-])OP(=O)([O-])OC[C@H]1O[C@@H](N2C=NC3=C2N=CN=C3N)[C@H](O)[C@@H]1OP(=O)([O-])[O-])[C@@H](O)C(=O)NCCC(=O)NCCS

The same reaction in each source database:
- Rhea 37455: 1-(5Z,8Z,11Z,14Z-eicosatetraenoyl)-sn-glycero-3-phosphate + (9Z)-octadecenoyl-CoA = 1-(5Z,8Z,11Z,14Z)-eicosatetraenoyl-2-(9Z)-octadecenoyl-sn-glycero-3-phosphate + CoA
